MNXR120600: isotrichodermol acetyltransferase

Reaction: acetyl-CoA (MNXM1104266) + 3-hydroxytrichothecene (MNXM164853) = CoA (MNXM727276) + isotrichodermin (MNXM727690)
Mass and charge balanced.
EC numbers: 2.3.1

The same reaction in each source database:
- MetaCyc RXN-17035 (isotrichodermol acetyltransferase): isotrichodermol + acetyl-CoA => isotrichodermin + coenzyme A
- ModelSEED rxn42892 (isotrichodermol acetyltransferase): Acetyl-CoA + 3-hydroxytrichothecene = CoA + isotrichodermin
